CPD-18565 (cpd36836) in ModelSEED biochemistry

formula C53H96O13R2, charge 0; SMILES *CCCCCCCCCCCCCCCCC[C@H](C)C[C@H](C)/C=C(\C)C(=O)O[C@H]1[C@H](O)[C@@H](CO)O[C@H](O[C@H]2O[C@H](CO)[C@@H](O)[C@H](O)[C@H]2O)[C@@H]1OC(=O)CCCCCCCCCCCCCC*

Synonyms: a 2,3-diacyltrehalose; a 2-(long-chain fatty acyl)-3-mycolipenoyl-trehalose

MetaCyc CPD-18565

Formed in:
- Mycolipenyl-CoA + CPD-18702 <=> CoA + CPD-18565 (rxn46966, EC 2.3.1.cy)
Consumed in:
- 4 CPD-18565 <=> CPD-18567 + 3 CPD-18702 (rxn40574, EC 2.3.1.M11)